EC 1.14.13.27: 4-aminobenzoate 1-monooxygenase (BRENDA)
Reaction: 4-Aminobenzoate + NAD(P)H + 2 H+ + O2 = 4-Hydroxyaniline + NAD(P)+ + H2O + CO2
Class: Oxidoreductases > Acting on paired donors, with incorporation or reduction of molecular oxygen > With NADH or NADPH as one donor, and incorporation of one atom of oxygen into the other donor
Synonyms: 4-aminobenzoate hydroxylase, oxygenase, 4-aminobenzoate mono-
KEGG pathways: Aminobenzoate degradation; Microbial metabolism in diverse environments

Protein in Agaricus bisporus: mushroom [Tsuji 1986, Tsuji 1985]; studied in [Tsuji 1989, Mizutani 1999, Tsuji 1998, Tsuji 1996]
Reaction and mechanism in Agaricus bisporus: 4-aminobenzoate + NAD(P)H + H+ + O2 = 4-hydroxyaniline + NAD(P)+ + H2O + CO2 (A-stereospecificity) [Tsuji 1989]
Substrates and products in Agaricus bisporus: 2-amino-5-chlorobenzoate + NAD(P)H + O2 -> 4-chloro-2-hydroxyaniline + NAD(P)+ + H2O2 + CO2 (product: H2O2 formed simultaneously with hydroxylation) [Tsuji 1986]; 3,4-diaminobenzoate + NAD(P)H + O2 -> 2-amino-4-hydroxyaniline + NAD(P)+ + H2O2 + CO2 (17.3% of the reaction with 4-aminobenzoate; product: H2O2 formed simultaneously with hydroxylation) [Tsuji 1986]; 4-amino-2-chlorobenzoate + NAD(P)H + O2 -> 3-chloro-4-hydroxyaniline + NAD(P)+ + H2O2 + CO2 (product: H2O2 formed simultaneously with hydroxylation) [Tsuji 1986]; 4-aminobenzoate + NAD(P)H + O2 -> 4-hydroxyaniline + NAD(P)+ + H2O + CO2 [Tsuji 1986, Tsuji 1989, Tsuji 1985, Mizutani 1999]; 4-aminobenzoate + NADH + H+ + O2 <=> 4-hydroxyaniline + NAD+ + H2O + CO2 [Tsuji 1986]; 4-aminosalicylate + NAD(P)H + O2 -> 3,4-dihydroxyaniline + NAD(P)+ + H2O2 + CO2 (product: H2O2 formed simultaneously with hydroxylation) [Tsuji 1986]; 4-hydroxybenzoate + NAD(P)H + O2 -> quinol + NAD(P)+ + H2O2 + CO2 (8.4% of the reaction with 4-aminobenzoate; product: H2O2 formed simultaneously with hydroxylation) [Tsuji 1986]; anthranilate + NAD(P)H + O2 -> 2-hydroxyaniline + NAD(P)+ + H2O2 + CO2 (product: H2O2 formed simultaneously with hydroxylation) [Tsuji 1986]; several aromatic compounds stimulate NADH oxidation, but no hydroxylated product is formed, all of the O2 consumed is converted to H2O2 [Tsuji 1986]; 4-aminosalicylate + NAD(P)H + O2 -> 3,4-dihydroxyaniline + NAD(P)+ + H2O2 + CO2 [Tsuji 1985]; anthranilate + NAD(P)H + O2 -> 2-hydroxyaniline + NAD(P)+ + H2O2 + CO2 [Tsuji 1985]; not: aniline [Tsuji 1985]; not: 4-aminobenzyl-alcohol [Tsuji 1985]; not: benzoic acid [Tsuji 1985]; not: salicylate [Tsuji 1985]; 3-chloro-4-aminobenzoate + NAD(P)H + H+ + O2 -> 2-chloro-4-hydroxyaniline + NAD(P)+ + H2O + CO2 [Mizutani 1999]
Cofactors in Agaricus bisporus: FAD (flavoprotein) [Tsuji 1986, Tsuji 1985]; FAD (0.91 mol of FAD per mol of enzyme) [Tsuji 1986]; NADH [Tsuji 1986, Tsuji 1985]; NADPH (68% of the activity with NADH) [Tsuji 1986, Tsuji 1985]; NADPH (62% of the activity with NADH) [Tsuji 1986]; FAD [Tsuji 1998]
Inhibitors (-) in Agaricus bisporus: AgNO3 (93% inactivation at 0.1 mM) [Tsuji 1986]; Br- (37% inactivation at 0.1 M) [Tsuji 1986]; Cl- (30% inactivation at 0.1 M) [Tsuji 1986]; CuSO4 (91% inactivation at 0.1 mM) [Tsuji 1986]; F- (20% inactivation at 0.1 M) [Tsuji 1986]; HgCl2 (92% inactivation at 0.1 mM) [Tsuji 1986]; I- (62% inactivation at 0.1 M) [Tsuji 1986]; NO3- (45% inactivation at 0.1 M) [Tsuji 1986]; p-chloromercuribenzoate (94% inactivation at 0.1 mM) [Tsuji 1986]; SCN- (60% inactivation at 0.1 M) [Tsuji 1986]; Cu2+ (severe inhibition at 1 mM) [Tsuji 1985]; Fe2+ (slight inhibition at 1 mM) [Tsuji 1985]; Hg2+ (complete inhibition at 0.1 mM) [Tsuji 1985]; p-chloromercuribenzoate (complete inhibition at 0.1 mM) [Tsuji 1985]; amphoteric and anionic detergents cause inactivation [Mizutani 1999]
KM in Agaricus bisporus: 0.0136 mM for NADH [Tsuji 1986]; 0.0204 mM for 4-Aminobenzoate [Tsuji 1986]; 0.133 mM for NADPH [Tsuji 1986]; 0.2 mM for O2 [Tsuji 1986]; 0.1117 mM for 4-Aminobenzoate (at pH 7) [Mizutani 1999]; 0.4739 mM for 4-Aminobenzoate (at pH 8) [Mizutani 1999]
Specific activity in Agaricus bisporus: 28 µmol/min/mg [Tsuji 1989]; 0.5 µmol/min/mg [Tsuji 1985]; 0.91 µmol/min/mg [Mizutani 1999]
Source tissue in Agaricus bisporus: fruit body [Tsuji 1985]
Subunits in Agaricus bisporus: monomer (1 * 49000, SDS-PAGE) [Tsuji 1986]
Molecular weight in Agaricus bisporus: 49000 Da (gel filtration) [Tsuji 1986]; 50000 Da (SDS-PAGE) [Tsuji 1986]; 50950 Da (calculated from amino acid sequence) [Tsuji 1996]
pH optimum in Agaricus bisporus: 6-7 (NADPH) [Tsuji 1986]; 6.5-8 (NADH) [Tsuji 1986]; 7 [Tsuji 1985, Mizutani 1999]
Temperature optimum in Agaricus bisporus: 40 °C [Tsuji 1986]
pH stability in Agaricus bisporus: 6-8 (stable) [Tsuji 1986]
Thermal stability in Agaricus bisporus: 30 °C (60 min, little loss of activity in presence of 0.1 mM FAD and 0.02% bovine serum albumin) [Tsuji 1986]; 35 °C (10 min, 50 mM potassium phosphate buffer, pH 7.0, 0.1 mM FAD, 0.02% bovine serum albumin, stable) [Tsuji 1986]; 40 °C (10 min, 50 mM potassium phosphate buffer, pH 7.0, 0.1 mM FAD, 0.02% bovine serum albumin, about 70% loss of activity) [Tsuji 1986]; 45 °C (10 min, 50 mM potassium phosphate buffer, pH 7.0, 0.1 mM FAD, 0.02% bovine serum albumin, 97% loss of activity) [Tsuji 1986]; 50 °C (10 min, 50 mM potassium phosphate buffer, pH 7.0, 0.1 mM FAD, 0.02% bovine serum albumin, 98% loss of activity) [Tsuji 1986]
Storage in Agaricus bisporus: -20°C, 50 mM potassium phosphate buffer, pH 7.0, 20% glycerol, 1 mM 2-mercaptoethanol, 0.01 mM FAD, stable for 1 month [Tsuji 1986]; -20°C, 10 mM potassium phosphate buffer, pH 7.0, 20% glycerol, 6 months, stable [Tsuji 1985]
Cloning in Agaricus bisporus: fusion protein with glutathione-S-transferase [Mizutani 1999]; DNA fragments encoding various partial amino acid sequences of the enzyme [Tsuji 1998]
Purification in Agaricus bisporus: homogeneity [Tsuji 1986]

References:
[Tsuji 1986] Tsuji, H.; Ogawa, T.; Bando, N.; Sasaoka, K. Purification and properties of 4-aminobenzoate hydroxylase, a new monooxygenase from Agaricus bisporus (1986), J. Biol. Chem., 261, 13203-13209.
[Tsuji 1989] Tsuji, H.; Ogawa, T.; Bando, N.; Sasaoka, K. Stereospecificity of NAD(P)H oxidation catalyzed by 4-aminobenzoate hydroxylase from Agaricus bisporus (1989), Biochim. Biophys. Acta, 991, 380-382.
[Tsuji 1985] Tsuji, H.; Ogawa, T.; Bando, N.; Sasaoka, K. A unique enzyme catalyzing the formation of 4-hydroxyaniline from 4-amino-benzoic acid in Agaricus bisporus (1985), Biochem. Biophys. Res. Commun., 130, 633-639.
[Mizutani 1999] Mizutani, Y.; Narikawa, T.; Satoh, T.; Sakurai, N.; Kaji, H.; Yamada, S.; Samejima, T. A new UV method for serum gamma-glutamyltransferase assay using recombinant 4-aminobenzoate hydroxylase as a coupling enzyme (1999), J. Biochem., 126, 347-353.
[Tsuji 1998] Tsuji, H.; Kimoto, M.; Watanabe, H.; Sasagawa, T.; Oka, T.; Yamashita, H.; Okita, M. Epitope mapping of monoclonal antibodies against 4-aminobenzoate hydroxylase from Agaricus bisporus (1998), Biochim. Biophys. Acta, 1425, 628-631.
[Tsuji 1996] Tsuji, H.; Oka, T.; Kimoto, M.; Hong, Y.M.; Natori, Y.; Ogawa, T. Cloning and sequencing of cDNA encoding 4-aminobenzoate hydroxylase from Agaricus bisporus (1996), Biochim. Biophys. Acta, 1309, 31-36.